diosbulbin B
Homo sapiens, Comparative Toxicogenomics Database, MeSH C569454

Diosbulbin B results in increased expression of mRNA:
- MIR186, MIR378A, MIR770, MIR96 (PMID 30145177)
- CYP7A1, CYP8B1, YY1 (PMID 39368342)

Diosbulbin B results in decreased expression of mRNA:
- ABCB11, ABCC2, NR1H4 (PMID 39368342)
- CDK1 (PMID 30145177)

Diosbulbin B results in decreased expression of protein:
- ABCB11, ABCC2, NR1H4 (PMID 39368342)
- CDK1 (PMID 30145177)

Diosbulbin B binds to protein:
- YY1 (PMID 39368342)

Interactions in context:
- diosbulbin B metabolite inhibits the reaction [ABCB11 protein results in increased transport of Taurodeoxycholic Acid] (PMID 35101544)
- diosbulbin B promotes the reaction [ABCB11 protein results in increased transport of Taurodeoxycholic Acid] (PMID 35101544)
- Enzymes and Coenzymes inhibits the reaction [diosbulbin B promotes the reaction [ABCB11 protein results in increased transport of Taurodeoxycholic Acid]] (PMID 35101544)
- [NADP co-treated with Uridine Diphosphate Glucuronic Acid co-treated with Phosphoadenosine Phosphosulfate] promotes the reaction [[Enzymes and Coenzymes results in increased metabolism of diosbulbin B] inhibits the reaction [ABCB11 protein results in increased transport of Taurodeoxycholic Acid]] (PMID 35101544)
- NADP promotes the reaction [[Enzymes and Coenzymes results in increased metabolism of diosbulbin B] inhibits the reaction [ABCB11 protein results in increased transport of Taurodeoxycholic Acid]] (PMID 35101544)
- NR1H4 protein inhibits the reaction [diosbulbin B results in decreased expression of ABCB11 mRNA] (PMID 39368342)
- NR1H4 protein inhibits the reaction [diosbulbin B results in decreased expression of ABCB11 protein] (PMID 39368342)
- NR1H4 protein inhibits the reaction [diosbulbin B results in decreased expression of ABCC2 mRNA] (PMID 39368342)
- NR1H4 protein inhibits the reaction [diosbulbin B results in decreased expression of ABCC2 protein] (PMID 39368342)
- MIR186 mRNA promotes the reaction [diosbulbin B results in decreased expression of CDK1 protein] (PMID 30145177)
- NR1H4 results in decreased susceptibility to diosbulbin B (PMID 39368342)
- diosbulbin B results in increased expression of and affects the localization of YY1 protein (PMID 39368342)
- YY1 results in increased susceptibility to diosbulbin B (PMID 39368342)

Effects on cell and tissue processes:
- diosbulbin B results in decreased cell growth, in Fetus, Hepatocytes, Cell Line, Transformed (PMID 30145177)
- diosbulbin B results in increased negative regulation of cell population proliferation, in Epithelial Cells, Cell Line, Tumor (PMID 38134081)
- diosbulbin B results in increased negative regulation of mitotic cell cycle, in Fetus, Hepatocytes, Cell Line, Transformed (PMID 30145177)
- MIR186 mRNA affects the reaction [diosbulbin B results in increased negative regulation of mitotic cell cycle], in Fetus, Hepatocytes, Cell Line, Transformed (PMID 30145177)
- diosbulbin B results in increased positive regulation of apoptotic process, in Epithelial Cells, Cell Line, Tumor (PMID 38134081)
- CYP3A4 protein promotes the reaction [diosbulbin B metabolite results in increased positive regulation of cell death], in Hepatocytes, Cell Line (PMID 27836570)
- CYP3A4 protein promotes the reaction [diosbulbin B metabolite results in increased positive regulation of cell death], in Hep G2 Cells (PMID 27836570)
- CYP3A4 protein promotes the reaction [diosbulbin B results in increased positive regulation of cell death], in Hepatocytes, Cell Line (PMID 27836570)
- CYP3A4 protein promotes the reaction [diosbulbin B results in increased positive regulation of cell death], in Hep G2 Cells (PMID 27836570)
- diosbulbin B metabolite results in increased positive regulation of cell death, in Hepatocytes, Cell Line (PMID 27836570)
- diosbulbin B metabolite results in increased positive regulation of cell death, in Hep G2 Cells (PMID 27836570)
- diosbulbin B results in increased positive regulation of cell death, in Hepatocytes, Cell Line (PMID 27836570)
- diosbulbin B results in increased positive regulation of cell death, in Hep G2 Cells (PMID 27836570, 39368342)
- Ketoconazole inhibits the reaction [CYP3A4 protein promotes the reaction [diosbulbin B results in increased positive regulation of cell death]], in Hepatocytes, Cell Line (PMID 27836570)
- Ketoconazole inhibits the reaction [CYP3A4 protein promotes the reaction [diosbulbin B results in increased positive regulation of cell death]], in Hep G2 Cells (PMID 27836570)
- Ketoconazole inhibits the reaction [diosbulbin B results in increased positive regulation of cell death], in Hepatocytes, Cell Line (PMID 27836570)
- Ketoconazole inhibits the reaction [diosbulbin B results in increased positive regulation of cell death], in Hep G2 Cells (PMID 27836570)
- [diosbulbin B results in increased positive regulation of cholesterol biosynthetic process] which results in increased abundance of Cholesterol, in Hep G2 Cells (PMID 39368342)
- [diosbulbin B results in increased positive regulation of triglyceride biosynthetic process] which results in increased abundance of Triglycerides, in Hep G2 Cells (PMID 39368342)
- [Enzymes and Coenzymes results in increased xenobiotic metabolic process] which results in increased metabolism of diosbulbin B, in Liver, Cell-Free System (PMID 35101544)
